GINsim logical model, repository Karinaovedal/Master-thesis: MacPol_2 (part 1 of 2)

Tumor necrosis factor alpha, external stimuli.


Species
- Interferon gamma: symbol IFNg; levels 0-1; fixed. Interferon gamma, external stimulus.  Type II interferons. Antiviral activity. Macrophage activator
- Interferon gamma receptor: symbol IFNgR; levels 0-1. Interferon gamma receptor.  Protein complex. Heterodimer receptor.
- Purinergic P2 receptor: symbol P2R; levels 0-1. Purinergic P2 receptor 4 and 7. (P2RX4 and P2RX7)  Receptor for ATP that acts as a ligand-gated ion channel. ATP-based intercellular communication is mediated by P2X4 and P2X7 receptors and is a feature of pro-inflammatory macrophages. In terms of functional significance, ATP signaling is required for efficient phagocytosis of pathogen-derived molecules and apoptotic cells.
- Granulocyte-macrophage colony-stimulating factor: symbol GMCSF; levels 0-1; fixed. Granulocyte-macrophage colony-stimulating factor, external stimulus  Stimulates the growth and differentiation of hematopoietic precursor cells from various lineages, including granulocytes, macrophages, eosinophils and erythrocytes.
- Granulocyte-macrophage colony-stimulating factor receptor subunit alpha: symbol CSF2RA; levels 0-1. Granulocyte-macrophage colony-stimulating factor receptor subunit alpha.  Receptor subunit alpha. The receptor consists of two subunits, a low affinity binding α-subunit and a β-subunit responsible for signal transduction.
- Interleukin 6: symbol IL6_e; levels 0-1; fixed. Interleukin-6, external stimuli.  It is a potent inducer of the acute phase response. Plays an essential role in the final differentiation of B-cells into Ig-secreting cells Involved in lymphocyte and monocyte differentiation
- Interleukin-6 receptor: symbol IL6R; levels 0-1. Interleukin-6 receptor.  Receptor with two subunits. Signal-transducing complex. The beta subunit is the one that connects the cascade down.
- Interleukin-1 beta: symbol IL1b_e; levels 0-1; fixed. Interleukin-1 beta, external stimulus  Control proinflammatory reactions in response to tissue injury by PAMPs or DAMPs. Induce the mRNA expression of different genes.
- Interleukine 1 beta receptor: symbol IL1R; levels 0-1. Interleukine 1 beta receptor.  Receptor for IL1A, IL1B and IL1RN. Mediates interleukin-1-dependent activation of NF-kappa-B, MAPK and other pathways.
- Lipopolysaccharide: symbol LPS; levels 0-1; fixed. Bacterial lipopolysaccharide, external stimulus.  The major structural component of the outer wall of Gram-negative bacteria, and a potent activator of macrophages [1].
- Toll-like receptor 4: symbol TLR4; levels 0-1. Toll-like receptor 4.  Cooperates with LY96 and CD14 to mediate the innate immune response to bacterial lipopolysaccharide (LPS) [2]. Acts via MYD88, TIRAP and TRAF6, leading to NF-kappa-B activation, cytokine secretion and the inflammatory response [2, 3, 4].
- Immune complexes: symbol IC; levels 0-1; fixed. Immune complexes, external stimulus  Molecules formed from the integral binding of an antibody to a soluble antigen [1].
- Fc receptor: symbol FCGR; levels 0-1. High affinity immunoglobulin gamma. Fc receptor for IgG (FcγRs).  Mediates both activatory and suppressive responses by transducing their ligand-binding signal through either an endogenous cytoplasmic ITAM or ITIM motif, respectively.
- Interleukin-4: symbol IL4; levels 0-1; fixed. Interleukin-4, external stimulus  Participates in at least several B-cell activation processes as well as of other cell types (PubMed:3016727). It also regulates the expression of the low affinity Fc receptor for IgE (CD23) on both lymphocytes and monocytes.
- Interleukin-4 receptor subunit alpha: symbol IL4RA; levels 0-1. Interleukin-4 receptor subunit alpha.  Receptor for both interleukin 4 and interleukin 13. Couples to the JAK1/2/3-STAT6 pathway. The IL4 response is involved in promoting Th2 differentiation. The IL4/IL13 responses are involved in regulating IgE production and, chemokine and mucus production at sites of allergic inflammation.
- Interleukin-13: symbol IL13; levels 0-1; fixed. Interleukin-13, external stimulus  Inhibits inflammatory cytokine production (PubMed:8096327). Synergizes with IL2 in regulating interferon-gamma synthesis (PubMed:8096327). May be critical in regulating inflammatory and immune responses (PubMed:8096327, PubMed:8097324). Positively regulates IL31RA expression in macrophages (By similarity)
- Interleukin-10: symbol IL10_e; levels 0-1; fixed. Interleukin-10, external stimulus  Regulatory cytokine with anti-inflammatory functions.
- Interleukin-10 receptor: symbol IL10R; levels 0-1. Interleukin-10 receptor.  Heterotetrameric protein complex that functions as a cell surface receptor for IL10.  Upon binding to its ligand, the alpha subunit binds first, before the beta subunit goes through a conformational change and can also bind to IL10.
- PGE2_e: levels 0-1; fixed. Prostaglandin E2 (PGE2).  Prostaglandin E2 (PGE2) is a prostanoid fatty acid derivative of arachidonic acid whose synthesis can be blocked by corticosteroids or by nonsteroidal anti-inflammatory drugs (NSAIDs). It is produced by a wide variety of tissues and is elevated in many bodily fluids during inflammation [1].
- Prostaglandin E2 receptor EP4 subtype: symbol EP4R; levels 0-1. Prostaglandin E2 receptor EP4 subtype (PTGER4).  Receptor for prostaglandin E2 (PGE2). The activity of this receptor is mediated by G(s) proteins that stimulate adenylate cyclase.
- Signal transducer and activator of transcription 5: symbol STAT5; levels 0-1. Signal transducer and activator of transcription 5.  Part of the STAT family. There are two STAT5 proteins that are encoded for by separate genes. STATs 5A and 5B have both redundant and non-redundant functions that include the modulation of cell differentiation, lipid mobilization, lymphocyte development, and oncogenesis.
- Signal transducer and activator of transcription 1: symbol STAT1; levels 0-1. Signal transducer and activator of transcription 1.  Part of the STAT family. Mediates cellular responses to interferons (IFN type 1 and type 2)
- Interferon regulatory factor 5: symbol IRF5; levels 0-1. Interferon regulatory factor 5.  Transcription factor involved in the induction of interferons IFNA and INFB and inflammatory cytokines upon virus infection
- Interferon regulatory factor 3: symbol IRF3; levels 0-1. Interferon regulatory factor 3.  Key transcriptional regulator of type I interferon (IFN)-dependent immune responses
- Interferon beta: symbol IFNb; levels 0-1. Interferon beta.  Type I interferons. Antiviral response. Down-regulates T-cell activation. Decreases the expression of IL-12 and promotes the expression of anti-inflammatory cytokines like IL-27 by macrophages. (Baccala et al., 2005).
- Nuclear factor NF-kappa-B: symbol NFkB; levels 0-1. Nuclear factor NF-kappa-B.  Homo- or heterodimeric complex. Endpoint of a series of signal transduction events. DNA-binding transcription factor activity, RNA polymerase II-specific
- Transcription factor p65: symbol RelA; levels 0-1. Transcription factor p65.  Nuclear factor NF-kappa-B p65 subunit. The NF-kappa-B heterodimeric RelA-NFKB1 and RelA-REL complexes function as transcriptional activators.
- Interleukin-1 alpha: symbol IL1a; levels 0-1. Interleukin-1 alpha.  Produced by activated macrophages, IL-1 stimulates thymocyte proliferation by inducing IL-2 release, B-cell maturation and proliferation, and fibroblast growth factor activity.
- Interferon alpha: symbol IFNa; levels 0-1. Interferon alpha.  Produced by macrophages, IFN-alpha have antiviral activities.
- Inducible nitric oxide synthase: symbol iNOS; levels 0-1. Nitric oxide synthase, inducible  Produces nitric oxide (NO) which is a messenger molecule with diverse functions throughout the body (PubMed:7531687, PubMed:7544004). In macrophages, NO mediates tumoricidal and bactericidal actions.
- Interleukin-1 beta: symbol IL1b; levels 0-1. Interleukin-1 beta.  Control proinflammatory reactions in response to tissue injury by PAMPs or DAMPs. Induce the mRNA expression of different genes
- Tumor necrosis factor alpha: symbol TNFa; levels 0-1. Tumor necrosis factor alpha.  It is mainly secreted by macrophages and can induce cell death of certain tumor cell lines.
- Interleukin-12: symbol IL12; levels 0-1. Interleukin-12.  The alpha subunit heterodimerizes with IL12B to form the IL-12 cytokine. Cytokine that can act as a growth factor for activated T and NK cells.
- C-C motif chemokine 4: symbol CCL4; levels 0-1. C-C motif chemokine 4 / Macrophage inflammatory protein 1-beta.  Monokine with inflammatory and chemokinetic properties.
- C-C motif chemokine 2: symbol CCL2; levels 0-1. C-C motif chemokine 2 / Monocyte chemoattractant protein 1.  Acts as a ligand for C-C chemokine receptor CCR2 (PubMed:9837883, PubMed:10587439, PubMed:10529171). Signals through binding and activation of CCR2 and induces a strong chemotactic response and mobilization of intracellular calcium ions (PubMed:9837883, PubMed:10587439).
- T-lymphocyte activation antigen: symbol CD80; levels 0-1. T-lymphocyte activation antigen CD80.  Involved in the costimulatory signal essential for T-lymphocyte activation.
- C-C chemokine receptor type 7: symbol CCR7; levels 0-1. C-C chemokine receptor type 7.  Is part of the GPCR family.  It has been shown to control the migration of memory T cells to inflamed tissues, as well as stimulate dendritic cell maturation [2].
- TANK-binding kinase 1: symbol TBK1; levels 0-1. Serine/threonine-protein kinase TBK1  Serine/threonine kinase that plays an essential role in regulating inflammatory responses to foreign agents. Following activation of toll-like receptors by viral or bacterial components, associates with TRAF3 and TANK and phosphorylates interferon regulatory factors (IRFs) IRF3 and IRF7 as well as DDX3X.
- TNF receptor-associated factor 6: symbol TRAF6; levels 0-1. TNF receptor-associated factor 6.  E3 ubiquitin ligase. Leads to the activation of NF-kappa-B and JUN. Adapter protein that seems to play a role in signal transduction initiated via TNF receptor, IL-1 receptor and IL-17 receptor.
- c-Jun N-terminal kinase: symbol JNK; levels 0-1. Mitogen-activated protein kinase 8 (MAPK8 / JNK1)  Serine/threonine-protein kinase involved in various processes such as cell proliferation, differentiation, migration, transformation and programmed cell death.
- Mitogen-activated protein kinase 11: symbol p38; levels 0-1. Mitogen-activated protein kinase 11.  Serine/threonine kinase which acts as an essential component of the MAP kinase signal transduction pathway. MAPK11 is one of the four p38 MAPKs which play an important role in the cascades of cellular responses evoked by extracellular stimuli such as proinflammatory cytokines or physical stress leading to direct activation of transcription factors.
- MAP kinase-interacting serine/threonine-protein kinase 1: symbol MNK1; levels 0-1. MAP kinase-interacting serine/threonine-protein kinase 1 (MKNK1).  May play a role in the response to environmental stress and cytokines.
- Suppressor of cytokine signaling 3: symbol SOCS3; levels 0-1. Suppressor of cytokine signaling 3.  SOCS3 is involved in negative regulation of cytokines that signal through the JAK/STAT pathway.
- AP-1 complex: symbol AP1; levels 0-1. AP-1 complex.  The AP complexes mediate both the recruitment of clathrin to membranes and the recognition of sorting signals within the cytosolic tails of transmembrane cargo molecules.
- Interleukin-6: symbol IL6; levels 0-1. Interleukin-6.  It is a potent inducer of the acute phase response. Plays an essential role in the final differentiation of B-cells into Ig-secreting cells Involved in lymphocyte and monocyte differentiation.
- Interleukin-1 receptor antagonist protein: symbol IL1Ra; levels 0-1. Interleukin-1 receptor antagonist protein.  Inhibits the activity of interleukin-1 by binding to receptor IL1R1 and preventing its association with the coreceptor IL1RAP for signaling. Has no interleukin-1 like activity.
- Extracellular signal-regulated kinase: symbol ERK; levels 0-1. Extracellular signal-regulated kinase (ERK) / Mitogen-activated protein kinase (MAPK)  Essential component of the MAP kinase signal transduction pathway. MAPK1/ERK2 and MAPK3/ERK1 are the 2 MAPKs which play an important role in the MAPK/ERK cascade. Cell growth, adhesion, survival and differentiation through the regulation of transcription, translation, cytoskeletal rearrangements.
- Peroxisome proliferator-activated receptor gamma: symbol PPARG; levels 0-1. Peroxisome proliferator-activated receptor gamma.  Nuclear receptor that binds peroxisome proliferators such as hypolipidemic drugs and fatty acids. Once activated by a ligand, the nuclear receptor binds to DNA specific PPAR response elements (PPRE) and modulates the transcription of its target genes. Acts as a critical regulator of gut homeostasis by suppressing NF-kappa-B-mediated proinflammatory responses.
- Lysine-specific demethylase 6B: symbol JMJD3; levels 0-1. Lysine-specific demethylase 6B (KDM6B).  Involved in inflammatory response by participating in macrophage differentiation in case of inflammation by regulating gene expression and macrophage differentiation (PubMed:17825402).
- Signal transducer and activator of transcription 6: symbol STAT6; levels 0-1. Signal transducer and activator of transcription 6.  Part of the STAT family. Involved in IL4 and IL3-mediated signaling.
- Suppressor of cytokine signaling 1: symbol SOCS1; levels 0-1. Suppressor of cytokine signaling 1.  Involved in negative regulation of cytokines that signal through the JAK/STAT3 pathway.
- Krueppel-like factor 4: symbol KLF4; levels 0-1. Krueppel-like factor 4.  Transcription factor; can act both as activator and as repressor.
- Interferon regulatory factor 4: symbol IRF4; levels 0-1. Interferon regulatory factor 4.  Transcriptional activator. Crucial controller of both IL-17 and IL-21 production.
- Transcription factor Maf: symbol cMaf; levels 0-1. Transcription factor Maf.  Acts as a transcriptional activator or repressor. Binds to the T-MARE (Maf response element) sites of lens-specific alpha- and beta-crystallin gene promoters.
- Arginase-1: symbol Arg1; levels 0-1. Arginase-1.  Key element of the urea cycle converting L-arginine to urea and L-ornithine. Functions in L-arginine homeostasis in nonhepatic tissues characterized by the competition between nitric oxide synthase (NOS) and arginase for the available intracellular substrate arginine. Arginine metabolism is a critical regulator of innate and adaptive immune responses.
- Cell surface glycoprotein CD200 receptor 1: symbol CD200R; levels 0-1. Cell surface glycoprotein CD200 receptor 1.  Inhibitory receptor for the CD200/OX2 cell surface glycoprotein. Limits inflammation by inhibiting the expression of proinflammatory molecules including TNF-alpha, interferons, and inducible nitric oxide synthase (iNOS) in response to selected stimuli.
- C-C motif chemokine 18: symbol CCL18; levels 0-1. C-C motif chemokine 18.  Attracts naive T-lymphocytes toward dendritic cells and activated macrophages in lymph nodes.
- C-C motif chemokine 17: symbol CCL17; levels 0-1. C-C motif chemokine 17.  Chemotactic factor for T-lymphocytes but not monocytes or granulocytes.
- C-C motif chemokine 22: symbol CCL22; levels 0-1. C-C motif chemokine 22.  Chemotactic for monocytes, dendritic cells and natural killer cells.
- Macrophage mannose receptor 1 MRC1: symbol CD206; levels 0-1. Macrophage mannose receptor 1 MRC1 (CD206).  Mediates the endocytosis of glycoproteins by macrophages.
- Interleukin-10: symbol IL10; levels 0-1. Interleukin-10, output  Regulatory cytokine. Has anti-inflammatory functions.
- Signal transducer and activator of transcription 3: symbol STAT3; levels 0-1. Signal transducer and activator of transcription 3  Signal transducer and transcription activator that mediates cellular responses to interleukins, KITLG/SCF, LEP and other growth factors by DNA/protein binding
- Transforming growth factor beta-1 proprotein: symbol TGFb; levels 0-1. Transforming growth factor beta-1 proprotein.  Regulates activation of macrophages.
- Scavenger receptor cysteine-rich type 1 protein M130: symbol CD163; levels 0-1. Scavenger receptor cysteine-rich type 1 protein M130.  Acute phase-regulated receptor involved in clearance and endocytosis of hemoglobin/haptoglobin complexes by macrophages and may thereby protect tissues from free hemoglobin-mediated oxidative damage.
- Cytosolic phospholipase A2: symbol cPLA2a; levels 0-1. Cytosolic phospholipase A2 (PLA2G4A)  Selectively hydrolyzes arachidonyl phospholipids in the sn-2 position releasing arachidonic acid. Together with its lysophospholipid activity, it is implicated in the initiation of the inflammatory response.
- Protaglandin E2: symbol PGE2; levels 0-1. Protaglandin E2 (PTGES2).  Isomerase that catalyzes the conversion of PGH2 into the more stable prostaglandin E2 (PGE2).
- Cytochrome c oxidase subunit 2: symbol COX2; levels 0-1. Cytochrome c oxidase subunit 2.  Component of the cytochrome c oxidase, the last enzyme in the mitochondrial electron transport chain which drives oxidative phosphorylation.
- Calcium (2+): symbol Ca2; levels 0-1. Calcium (2+).  Calcium ions (Ca2+) to communicate and drive intracellular processes often as a step in signal transduction. Ca2+ is important for cellular signalling, for once it enters the cytosol of the cytoplasm it exerts allosteric regulatory effects on many enzymes and proteins.
- Hepatocyte growth factor: symbol HGF_e; levels 0-1; fixed. Hepatocyte growth factor, external stimulus.   A growth factor that acts on several cell types and tissues.  Type: Stimuli  Genecard aliases: DFNB97, HGFR, RCCP2, MET, AUTS9, DA11
- Receptor tyrosine kinase: symbol cMET; levels 0-1. Receptor tyrosine kinase; hepatocyte growth factor receptor.  A single-pass transmembrane, disulfide-linked α/β heterodimer receptor.  Type: Receptor  Genecard aliases: DFNB97, HGFR, RCCP2, MET, AUTS9, DA11
- Phosphatidylinositol 3-kinase: symbol PI3K; levels 0-1. Phosphatidylinositol 3-kinase.  A complex containing the catalytic subunit PIK3C3.  Type: M1 and M2  Genecard aliases: PIK3CD, P110D, P110DELTA, IMD14A,  IMD14B, ROCHIS, IMD14, APDS
- Transforming growth factor beta-1: symbol TGFb_e; levels 0-1; fixed. Transforming growth factor beta-1, external stimulus.  The active subunit of TGFb-1 is the TGFb-1 proprotein.   Type: Stimuli
- Transforming growth factor receptor: symbol TGFR; levels 0-1. Transforming growth factor receptor. Consists of two transmembrane serine/threonine kinases, TGFR1 and TGFR2, and acts as a receptor for TGFb1, TGFb2 and TGFb3.   Type: Receptor
- SNAIL: levels 0-1. Transcription factor family, which consists of Snail1 (Snail), Snail2 (Slug) and Snail3 (Smuc).  Type: M1 and M2
- Vascular endothelial growth factor: symbol VEGF_e; levels 0-1; fixed. Vascular endothelial growth factor, external stimuli.  It is named due to its function in angiogenesis, and has been reported to have a role in the biological process of macrophage differentiation.  The node represents all VEGF growth factors: A, B, C, D, but mainly VEGFA. Also part of the family is PlGF.   Type: Stimuli
- Vascular endothelial growth factor receptor: symbol VEGFR; levels 0-1. Vascular endothelial growth factor receptor.   The node represents both VEGFR-1 and VEGFR-2. VEGFR-1/FLT is a tyrosine-protein kinase that acts as a cell-surface receptor for VEGFA, VEGFB and PlGF. VEGFR-2/KDR is a tyrosine-protein kinase that acts as a cell-surface receptor for VEGFA, VEGFC and VEGFD.  Type: Receptor
- Programmed cell death 1 ligand 1: symbol PDL1; levels 0-1. Programmed cell death 1 ligand 1.   As a ligand for the inhibitory receptor PDCD1/PD-1, modulates the activation threshold of T-cells and limits T-cell effector response.  Type: M2  Genecard aliases: CD274, PD-L1, B7H1, PDCD1LG1, PDCD1L1, HPD-L1
- Vascular endothelial growth factor: symbol VEGF; levels 0-1. Vascular endothelial growth factor.   Growth factor active in angiogenesis, vasculogenesis and endothelial cell growth.  Type: M2
- Insulin-like growth factor 1: symbol IGF1; levels 0-1. Insulin-like growth factor 1.  Induces the phosphorylation and activation of IGFR1, MAPK3/ERK1, MAPK1/ERK2 and AKT1.  Type: M2  Genecard aliases: IGF, MGF, IGF1A, IBP1